The Met regeneration pathway
Tyrosine Aminotransferase Catalyzes the Final Step of Methionine Recycling in Klebsiella pneumoniae. Jacqueline Heilbronn, et al. J Bacteriol. 1999 Mar;181(6):1739-1747. PMC93571, F1

The Met regeneration pathway. The cycle functions to recycle Met (top of figure) for use as an aminopropyl donor in polyamine synthesis. The enzymes involved are as follows: 1, S-adenosylmethionine synthetase; 2, S-adenosylmethionine decarboxylase; 3, spermidine/spermine synthetase; 4, methylthioadenosine phosphorylase; 4a, methylthioadenosine nucleosidase; 4b, methylthioribose kinase; 5, undetermined isomerase; 6, undetermined dehydratase; 7a and 7b, bifunctional E-1 enolase-phosphatase; and 8a, E-2 dioxygenase. The reaction labelled 8 occurs nonenzymatically in K. pneumoniae and via the E-3 dioxygenase in rat liver (). The reaction catalyzed by 4 occurs in eukaryotes, and those catalyzed by 4a and 4b occur in prokaryotes. The final step, labelled KMAT (KMTB to Met aminotransferase), is the subject of the present study.
